RHEA:62844: beta-D-galactosyl-(1->3)-N-acetyl-D-glucosamine + GDP-beta-L-fucose = beta-D-galactosyl-(1->3)-[alpha-L-fucosyl-(1->4)]-N-acetyl-D-glucosamine + GDP + H(+)

Left side:
- beta-D-galactosyl-(1->3)-N-acetyl-D-glucosamine [β-D-Galp-(1→3)-D-GlcpNAc]: CHEBI:27707; formula C14H25NO11, charge 0; SMILES CC(=O)N[C@H]1C(O)O[C@H](CO)[C@@H](O)[C@@H]1O[C@@H]1O[C@H](CO)[C@H](O)[C@H](O)[C@H]1O
- GDP-beta-L-fucose [GDP-β-L-fucose(2−)]: CHEBI:57273; formula C16H23N5O15P2, charge -2; SMILES C[C@@H]1O[C@H](OP(=O)([O-])OP(=O)([O-])OC[C@H]2O[C@@H](n3cnc4c(=O)[nH]c(N)nc43)[C@H](O)[C@@H]2O)[C@@H](O)[C@H](O)[C@@H]1O
Right side:
- beta-D-galactosyl-(1->3)-[alpha-L-fucosyl-(1->4)]-N-acetyl-D-glucosamine [β-D-Galp-(1→3)-[α-L-Fucp-(1→4)]-D-GlcpNAc]: CHEBI:62265; formula C20H35NO15, charge 0; SMILES CC(=O)N[C@H]1C(O)O[C@H](CO)[C@@H](O[C@@H]2O[C@@H](C)[C@@H](O)[C@@H](O)[C@@H]2O)[C@@H]1O[C@@H]1O[C@H](CO)[C@H](O)[C@H](O)[C@H]1O
- GDP [GDP(3−)]: CHEBI:58189; formula C10H12N5O11P2, charge -3; SMILES Nc1nc2c(ncn2[C@@H]2O[C@H](COP(=O)([O-])OP(=O)([O-])[O-])[C@@H](O)[C@H]2O)c(=O)[nH]1
- H(+) [hydron]: CHEBI:15378; formula H, charge 1; SMILES [H+]
Reaction SMILES (left to right): CC(=O)N[C@H]1C(O)O[C@H](CO)[C@@H](O)[C@@H]1O[C@@H]1O[C@H](CO)[C@H](O)[C@H](O)[C@H]1O.C[C@@H]1O[C@H](OP(=O)([O-])OP(=O)([O-])OC[C@H]2O[C@@H](N3/C=N\C4=C3N=C(N)NC4=O)[C@H](O)[C@@H]2O)[C@@H](O)[C@H](O)[C@@H]1O>>CC(=O)N[C@H]1C(O)O[C@H](CO)[C@@H](O[C@@H]2O[C@@H](C)[C@@H](O)[C@@H](O)[C@@H]2O)[C@@H]1O[C@@H]1O[C@H](CO)[C@H](O)[C@H](O)[C@H]1O.NC1=NC2=C(N=CN2[C@@H]2O[C@H](COP(=O)([O-])OP(=O)([O-])[O-])[C@@H](O)[C@H]2O)C(=O)N1.[H+]
Status: approved, chemically balanced.
Gene Ontology function: GO:0017060 3-galactosyl-N-acetylglucosaminide 4-alpha-L-fucosyltransferase activity
Specific form of: a beta-D-galactosyl-(1->3)-N-acetyl-beta-D-glucosaminyl derivative + GDP-beta-L-fucose = a beta-D-galactosyl-(1->3)-[alpha-L-fucosyl-(1->4)]-N-acetyl-beta-D-glucosaminyl derivative + GDP + H(+) (RHEA:23628)

Enzymes curated in Swiss-Prot (4 proteins, 4 organisms):
- Homo sapiens (Human): FUT3, 3-galactosyl-N-acetylglucosaminide 4-alpha-L-fucosyltransferase FUT3 (P21217; physiological direction left-to-right; experimental; PMID:1977660, PMID:7721776)
- Bos taurus (Bovine): FUT3, 3-galactosyl-N-acetylglucosaminide 4-alpha-L-fucosyltransferase FUT3 (Q11126; physiological direction left-to-right; by similarity)
- Pan troglodytes (Chimpanzee): FUT3, 3-galactosyl-N-acetylglucosaminide 4-alpha-L-fucosyltransferase FUT3 (O19058; physiological direction left-to-right; by similarity)
- Pongo pygmaeus (Bornean orangutan): FUT3, 3-galactosyl-N-acetylglucosaminide 4-alpha-L-fucosyltransferase FUT3 (Q8HYJ5; physiological direction left-to-right; by similarity)

Literature: PMID:1977660, PMID:7721776
